Regulon: PdxR3 regulon
Species: Arthrobacter sp. FB24
Database: RegPrecise 3
Biological process: Pyridoxine/pyridoxal homeostasis
Regulator family: GntR/MocR
Regulator locus tag: Arth_0620
Regulog: PdxR3 - Micrococcineae
Regulator type: Transcription factor
Size: 1 genes in 1 operons
Method: comparative genomics reconstruction; positions are relative to the first gene's start codon

Regulated operons:
Operon COG2364
  Site: GTAGCCAGTAT-(3)-AAACTGGATAT-(7)-AAGGCCAGTTT at -61 (score 12.1)
  COG2364 (Arth_0621): predicted membrane protein
